Relations of Homo sapiens RNA5SP191 in Comparative Toxicogenomics Database, through Pathway Commons

RNA5SP191 is affected by DDT [PMID 25014179].